A biochemical reaction

## Equation
UDP-glucose + Vancomycin aglycone <=> UDP + Desvancosaminyl-vancomycin

## Compounds
UDP (C00015, C9H14N2O12P2)
UDP-glucose (C00029, C15H24N2O17P2)
Vancomycin aglycone (C20719, C53H52Cl2N8O17)
Desvancosaminyl-vancomycin (C20720, C59H62Cl2N8O22)

## Substrate-product pairs
UDP / UDP-glucose (RC00005)
Vancomycin aglycone / Desvancosaminyl-vancomycin (RC00171)

Name of this reaction: UDP-alpha-D-glucose:vancomycin aglycone 48-O-beta-glucosyltransferase
KEGG reaction R10594

## Enzymes
vancomycin aglycone glucosyltransferase (EC 2.4.1.310)

## Cross-references
RHEA: 38590
